Eriodictyol (cpd03344) in ModelSEED biochemistry

formula C15H12O6, charge 0, mass 288.0; SMILES O=C1C[C@@H](c2ccc(O)c(O)c2)Oc2cc(O)cc(O)c21; InChIKey SBHXYTNGIZCORC-ZDUSSCGKSA-N

Synonyms: (2S)-2-(3,4-dihydroxyphenyl)-5,7-dihydroxy-2,3-dihydro-4H-chromen-4-one; (2S)-eriodictyol; (S)-2-(3,4-Dihydroxyphenyl)-2,3-dihydro-5,7-dihydroxy-4-benzopyrone; (S)-eriodictyol; Eriodictiol

KEGG C05631; MetaCyc CPD-6994; ChEBI 28412

Formed in:
- NADPH + O2 + H+ + Naringenin => H2O + NADP + Eriodictyol (rxn01765, EC 1.14.13.21, 1.14.13.88)
- NADP + Luteoforol <=> NADPH + H+ + Eriodictyol (rxn03352, EC 1.1.1.234)
- 3 H+ + 3 Malonyl-CoA + Caffeoyl-CoA => 4 CoA + 3 CO2 + Eriodictyol (rxn04370)
- Eriodictyol chalcone => Eriodictyol (rxn07781)
- Homoeriodictyol => Eriodictyol (rxn07802)
- NADPH + O2 + H+ + Naringenin => H2O + NADP + Eriodictyol (rxn24348, EC 1.14.13.21)
- NADPH + O2 + Naringenin => NADP + Eriodictyol (rxn30913)
- NADPH + O2 + Naringenin <=> H2O + NADP + Eriodictyol (rxn31368, EC 1.14.13.21)
- NADP + 3-Deoxyleucocyanidin <=> NADPH + H+ + Eriodictyol (rxn38699, EC 1.1.1.234)
- O2 + Naringenin + Reduced flavin <=> H2O + H+ + Eriodictyol + Flavin (rxn45207)
- O2 + Naringenin + reduced [NADPH--hemoprotein reductase] <=> H2O + H+ + Eriodictyol + oxidized [NADPH--hemoprotein reductase] (rxn54986)
Consumed in:
- O2 + 2-Oxoglutarate + Eriodictyol => H2O + CO2 + Succinate + H+ + Luteolin (rxn02564, EC 1.14.11.22, 1.14.20.5)
- O2 + 2-Oxoglutarate + Eriodictyol => CO2 + Succinate + Taxifolin (rxn02602, EC 1.14.11.9)
- NADPH + O2 + H+ + Eriodictyol => H2O + NADP + Dihydrotricetin (rxn03353, EC 1.14.13.88)
- NADPH + O2 + Eriodictyol => 2 H2O + NADP + Luteolin (rxn24349)
- S-Adenosyl-L-methionine + Eriodictyol <=> S-Adenosyl-homocysteine + H+ + Homoeriodictyol (rxn24423)
- S-Adenosyl-L-methionine + Eriodictyol <=> S-Adenosyl-homocysteine + H+ + Hesperetin (rxn24424)
- NADPH + O2 + Eriodictyol <=> NADP + Luteolin (rxn30914)
- NADPH + H+ + Eriodictyol <=> NADP + Luteoforol (rxn31263, EC 1.1.1.234)
- O2 + Eriodictyol + Reduced flavin <=> 2 H2O + 2 H+ + Luteolin + Flavin (rxn42951, EC 1.14.19.bi)
- O2 + Eriodictyol + Reduced flavin <=> H2O + H+ + Dihydrotricetin + Flavin (rxn43803)
- O2 + Eriodictyol + Reduced flavin <=> H2O + H+ + Flavin + 2-hydroxyeriodictyol (rxn47092)
- O2 + Eriodictyol + reduced [NADPH--hemoprotein reductase] <=> H2O + H+ + (2S)-2-hydroxyeriodictyol + oxidized [NADPH--hemoprotein reductase] (rxn54321)
- O2 + Eriodictyol + reduced [NADPH--hemoprotein reductase] <=> H2O + H+ + Dihydrotricetin + oxidized [NADPH--hemoprotein reductase] (rxn54987)
- beta-D-Glucose + Eriodictyol => H2O + eriodictyol-7-O-beta-D-glucoside (rxn56763)
- D-Glucose + Eriodictyol => H2O + eriodictyol-7-O-beta-D-glucoside (rxn57139)